Regulon: PdxW2 regulon
Species: Pseudomonas putida KT2440
Database: RegPrecise 3
Biological process: Pyridoxine biosynthesis
Effector: Pyridoxal-5-phosphate
Regulator family: GntR/MocR
Regulator locus tag: PP5342
Regulog: PdxW2 - Pseudomonadaceae
Regulator type: Transcription factor
Size: 3 genes in 1 operons
Method: comparative genomics reconstruction; positions are relative to the first gene's start codon

Regulated operons:
Operon pdxO2-COG456 (RimI), PF00583-COG1670 (RimL), PF00583
  Site: ATTGGACCT-(15)-AATGGATCT-(5)-AGAACCAAT at -86 (score 14.4)
  pdxO2 (PP5343): Pyridoxamine 5'-phosphate oxidase-related, FMN-binding
  COG456 (RimI), PF00583 (PP5344): GCN5-related N-acetyltransferase (GNAT) domain
  COG1670 (RimL), PF00583 (PP5345): GCN5-related N-acetyltransferase (GNAT) domain
